Cell Envelope Biosynthesis in Plasmodium cynomolgi strain B
Subsystem of iAM_Pc455, a genome-scale metabolic model of Plasmodium cynomolgi strain B. It holds 4 reactions and 4 genes.
The model file names no subsystems; reactions are grouped by the subsystem or pathway that their identifiers have in BiGG, VMH, KEGG or MetaCyc, so a group may be only a fragment of its pathway.

reaction | equation | compartment | EC | gene rule | PMID
UTP-glucose-1-phosphate uridylyltransferase (irreversible) | D-Glucose 1-phosphate + H+ + UTP -> Diphosphate + UDPglucose | cytosol | 2.7.7.9, 2.7.7.64 | PCYB_122010 or PCYB_102430 | -
Glutamine-fructose-6-phosphate transaminase | D-Fructose 6-phosphate + L-Glutamine -> D-Glucosamine 6-phosphate + L-Glutamate | cytosol | 2.6.1.16 | PCYB_061940 | -
GDP-D-mannose dehydratase | GDP-D-mannose -> GDP-4-dehydro-6-deoxy-D-mannose + H2O | cytosol | 4.2.1.47 | PCYB_143440 | -
UDP-N-acetylglucosamine diphosphorylase | N-Acetyl-D-glucosamine 1-phosphate + H+ + UTP -> Diphosphate + UDP-N-acetyl-D-glucosamine | cytosol | 2.7.7.23 | PCYB_122010 or PCYB_102430 | -

Genes: PCYB_122010, PCYB_102430, PCYB_061940, PCYB_143440